LINC00460 (Homo sapiens): relations recorded in Comparative Toxicogenomics Database

LINC00460 is affected by N-Nitrosopyrrolidine [PMID 32234424]; O-methyleugenol [PMID 32234424]; Resveratrol [PMID 25888808]; benzo[a]pyrene [PMID 32234424]; bisphenol A [PMID 31715268]; butanal [PMID 26079696]; methylisothiazolinone [PMID 31629900]; perfluorooctane-1-sulfonic acid [PMID 32588087]; sodium arsenite [PMID 29301061]; valproic acid [PMID 25979313].